Vav1 (vav guanine nucleotide exchange factor 1)
Mus musculus, PhosphoSitePlus regulatory sites

Protein type: GEF; GEF, Rac/Rho; Motility/polarity/chemotaxis; Oncoprotein
UniProt: P27870

Modified sites with a known effect (5):
- Y142 phosphorylation: ALNDEDIySGLSDQI | function: molecular association, regulation; protein conformation; activity, inhibited; phosphorylation | process: cytoskeletal reorganization; transcription, altered; cell growth, altered | protein binding: VAV1 (induced) | PMID 10669745; 20141838
- Y160 phosphorylation: AEEDEDLyDCVENEE | function: molecular association, regulation; protein conformation; activity, inhibited; phosphorylation | process: cytoskeletal reorganization; transcription, altered; cell growth, altered | protein binding: VAV1 (induced) | PMID 10669745; 20141838
- Y174 phosphorylation: EAEGDEIyEDLMRLE | function: activity, induced; protein conformation; activity, inhibited | process: cytoskeletal reorganization; transcription, altered; cell growth, altered | PMID 10669745; 20141838; 34617326
- Y541 phosphorylation: MLLRGTFyQGYRCYR | domain C1_1 | function: activity, induced | note: based on a lower activity of Y->F mutant in Jurkat cells stimulated by anti-CD3 antibody | PMID 24736456
- Y544 phosphorylation: RGTFYQGyRCYRCRA | domain C1_1 | function: activity, induced | note: based on a lower activity of Y->F mutant in Jurkat cells stimulated by anti-CD3 antibody | PMID 24736456
